Ryr2
Organism: Mus musculus
Protein name: Ryanodine receptor 2

Ligands in cell-cell communication lists:
S100a1 (Protein S100-A1): listed by CellTalkDB, LIANA mouse consensus; PMID 20645037
Adenosine triphosphate: listed by MEBOCOST; metabolite receptor
Apoa1 (Apolipoprotein A-I): listed by NicheNet v1; predicted
Calcium: listed by MEBOCOST; metabolite receptor
F2 (Prothrombin): listed by Yuzwa 2016
Gstm7 (Glutathione S-transferase Mu 7): listed by LIANA mouse consensus
Klk1b22 (Kallikrein 1-related peptidase b22): listed by NicheNet v1; predicted
PF4V1: listed by Yuzwa 2016
Pcdh1: listed by NicheNet v1; predicted
Ppbp: listed by Yuzwa 2016
Ttr (Transthyretin): listed by Yuzwa 2016